Xamoterol
organism not stated, Comparative Toxicogenomics Database, MeSH D017307

Interactions in context:
- Xamoterol binds to and results in increased activity of ADRB1 protein (PMID 2572264)
